Possible Homo sapiens genes, matched automatically to the figure's text: ERBB3, ERBB2, UBB, UBA52, NRG1, NRG2, RNF41, USP8, AKT2, RPS27A, AKT1, AKT3, MATK

Caption: (A) Running-sum statistic is calculated by walking down the edge list, and the maximum deviation from zero of the statistic is used as edge enrichment score of the pathway. (B) Core subset of edges are extracted and mapped to the pathway graph. (C) Downregulation of ERBB2/ERBB3 signaling pathway in Reactome, and the biological relationships which correspond to the core edges are annotated with blue.
Paper: ESEA: Discovering the Dysregulated Pathways based on Edge Set Enrichment Analysis. Junwei Han, et al. Sci Rep. 2015;5:13044. PMC4533315, Figure 4
Pathway figure: ESEA: Discovering the Dysregulated Pathways based on Edge Set Enrichment Analysis
